A compound

## Properties
  Formula: C12H19O2PS3
  Exact mass: 322.0285
  Mol weight: 322.4468

## Classification
  Pesticides > Obsolete pesticides > Insecticides > Organophosphorus insecticides

This compound is Sulprofos.
KEGG compound C19016

## Cross-references
  CAS: 35400-43-2
  PubChem: 124489688
  ChEBI: 38949
